Cell polarity pathways are targeted by diverse human viruses.Interplay between the Scribble (SCRIB), PAR, and Crumbs (CRB) complexes is central to the control of cell polarity
Upsetting the Balance: When Viruses Manipulate Cell Polarity Control. Miranda Thomas, et al. J Mol Biol. 2018 Sep 28;430(19):3481-3503. PMC7094317, F2

Cell polarity pathways are targeted by diverse human viruses.Interplay between the Scribble (SCRIB), PAR, and Crumbs (CRB) complexes is central to the control of cell polarity. These link to the TJ and AJs that control cell–cell contacts, and to the Wnt signaling pathway, through the SCRIB complex and cadherins. The CRB complex links to cell growth and proliferation through the Hippo signaling pathway and YAP/TAZ. The SCRIB complex also links to apoptotic pathways through β-PIX, and to growth factor signaling-induced proliferation through ERK, and to interferon-activated innate immune responses through STAT activation. The virus proteins are indicated by hexagons: red for cancer-associated virus proteins or blue for non-cancer causing.

Text mining of the figure suggests these Homo sapiens genes: PATJ, FAT4, CDC42, DLG1, SCRIB, APC, HBZ
